MNXR105968: Amino Acid-Polyamine-Organocation (APC)

Reaction: L-citrulline (MNXM732471) [side 1] + L-serine (MNXM737787) [side 2] = L-citrulline (MNXM732471) [side 2] + L-serine (MNXM737787) [side 1]
Mass and charge balanced. Transport between compartments.
EC numbers: 2.A.3.8.15

The same reaction in each source database:
- BiGG r2059 (Amino Acid-Polyamine-Organocation (APC)): L-Citrulline [cytosol] + L-Serine [extracellular] = L-Serine [cytosol] + L-Citrulline [extracellular]
